Phosphorylation of Emi1

Organism: Homo sapiens
Source: Reactome R-HSA-176417

Part of: Regulation of APC/C activators between G1/S and early anaphase

The phosphorylation of Emi1, which is required for its degradation in mitosis, appears to involve both Plk1 and Cdk1.

Steps (the source gives no order):

1. Phosphorylation of the Emi1 DSGxxS degron by Plk1
The phosphorylation of Emi1 by Plk1 is believed to be involved in the degradation of Emi1 during mitosis. Plk1 phosphorylates serine residues in the DSGxxS degron sequence of Emi1 recruiting the SCF(betaTrCP) ubiquitin ligase.
Inputs: Emi1:Cdc20/Cdh1 complex + 2 ATP
Outputs: 2 ADP + phospho-Emi1(Ser 145, Ser 149):Cdc20/Cdh1 complexes
Location: nucleoplasm
Catalysed by: p-T210-PLK1, protein serine/threonine kinase activity (EC 2.7.11.-)
Where:
  Emi1:Cdc20/Cdh1 complex = complex of Cdc20/Cdh1, FBXO5
  Cdc20/Cdh1 = any of CDC20, FZR1, p-FZR1
  p-FZR1: with phosphorylated residue
  phospho-Emi1(Ser 145, Ser 149):Cdc20/Cdh1 complexes = complex of Cdc20/Cdh1, p-S145,S149-FBXO5
  p-S145,S149-FBXO5: with O-phospho-L-serine at 145, O-phospho-L-serine at 149
  p-T210-PLK1: with O-phospho-L-threonine at 210
References, PMID: 15469984
Follows, from another pathway: Association of Emi1 with Cdh1 (in Regulation of APC/C activators between G1/S and early anaphase); Association of Emi1 with Cdc20 (in Regulation of APC/C activators between G1/S and early anaphase)
Leads on, in another pathway, to: Phosphorylated Emi1 binds the beta-TrCP in the SCF complex (in SCF-beta-TrCP mediated degradation of Emi1)

2. Phosphorylation of the Emi1 DSGxxS degron by Cyclin B:Cdc2
Emi1 is also believed to be phosphorylated by Cyclin B:Cdc2 on a CDK consensus site at Ser 182. While Plk1 mediated phosphorylation of Emi1 at the DSGxxS (ßTrCP recognition) motif is essential for Emi1 destruction in mitosis, Cdk phosphorylation has been shown to play an important regulatory role.
Inputs: Emi1:Cdc20/Cdh1 complex + ATP
Outputs: ADP + Phospho-Emi1(Ser 182):Cdc20/Cdh1 complexes
Location: nucleoplasm
Catalysed by: CCNB1:p-T161-CDK1, cyclin-dependent protein serine/threonine kinase activity (EC 2.7.11.22)
Where:
  Phospho-Emi1(Ser 182):Cdc20/Cdh1 complexes = complex of Cdc20/Cdh1, p-S182-FBXO5
  p-S182-FBXO5: with O-phospho-L-serine at 182
  CCNB1:p-T161-CDK1 = complex of CCNB1, p-T161-CDK1
  p-T161-CDK1: with O-phospho-L-threonine at 161
References, PMID: 12791267
Follows, from another pathway: Dephosphorylation of nuclear Cyclin B1:phospho-Cdc2 (Thr 14, Tyr15) complexes by Cdc25 phosphatases (in Cyclin A/B1/B2 associated events during G2/M transition); Association of Emi1 with Cdh1 (in Regulation of APC/C activators between G1/S and early anaphase); Association of Emi1 with Cdc20 (in Regulation of APC/C activators between G1/S and early anaphase)
Leads on, in another pathway, to: Phosphorylated Emi1 binds the beta-TrCP in the SCF complex (in SCF-beta-TrCP mediated degradation of Emi1)

Participating genes (6): CCNB1, CDC20, CDK1, FBXO5, FZR1, PLK1